Pathway: iron-sulfur cluster biosynthesis
Organism: Rickettsia typhi (strain ATCC VR-144 / Wilmington)

Class: Cofactor biosynthesis

Member: Cysteine desulfurase IscS, gene iscS (RT0473), UniProt Q68WP6, EC 2.8.1.7
  (sulfur carrier)-H + L-cysteine = (sulfur carrier)-SH + L-alanine [RHEA:43892]
  Cofactors: pyridoxal 5'-phosphate
  Location: Cytoplasm
  Evidence for the pathway: by sequence model
